Compound: Spinoside A
KEGG compound C08809

Properties
Formula: C39H56O12
Exact mass: 716.3772
Mol weight: 716.85

Classification
Phytochemical compounds > Terpenoids > Triterpenoids (C30) > Others

Cross-references
CAS: 119626-74-3
PubChem: 11002
ChEBI: 9229
KNApSAcK: C00034277
J-GLOBAL: J2.767.215I
